# EFCAB5
Organism: Homo sapiens
Identifier: A4FU69
Protein name: EF-hand calcium-binding domain-containing protein 5

Regulation collected from pathway and interaction resources:
1. AR (Androgen receptor) regulates transcription of EFCAB5 [HTRIdb; PMID 20610535]
2. FOXP3 (Forkhead box protein P3) regulates transcription of EFCAB5 [HTRIdb; PMID 20554955]